Inositol phosphate metabolism

ModelSEED model template for Gram-negative bacteria, version 7. Each reaction is followed by the functional roles that bring it into a model.

H2O + Inositol 1,3-bisphosphate => Phosphate + 2 H+ + Inositol 1-phosphate (rxn02388; conditional)
H2O + Inositol 1-phosphate => Phosphate + L-Inositol (rxn00881; conditional)
  requires: Inositol-1-monophosphatase (EC 3.1.3.25)
ATP + L-Inositol => ADP + H+ + Inositol 1-phosphate (rxn00878; conditional)
ATP + Inositol 3,4,5,6-tetrakisphosphate => ADP + Inositol 1,3,4,5,6-pentakisphosphate (rxn02490; conditional)
ADP + Phytate <=> ATP + Inositol 1,3,4,5,6-pentakisphosphate (rxn03519; conditional)
H2O + Phytate => Phosphate + H+ + Inositol 1,2,4,5,6-pentakisphosphate (rxn02417; conditional)
ATP + 5-Dehydro-2-deoxy-D-gluconate => ADP + H+ + DKHP (rxn03023; conditional)
  requires: 5-keto-2-deoxygluconokinase (EC 2.7.1.92)
DKHP <=> Glycerone-phosphate + 3-Oxopropanoate (rxn01176; conditional)
  requires: 5-keto-2-deoxy-D-gluconate-6 phosphate aldolase [form 2] (EC 4.1.2.29) OR 5-keto-2-deoxy-D-gluconate-6 phosphate aldolase (EC 4.1.2.29)
D-glucose-6-phosphate <=> Inositol 3-phosphate (rxn05072; conditional)
  requires: Inositol-1-phosphate synthase (EC 5.5.1.4)
H2O + Inositol 3-phosphate => Phosphate + L-Inositol (rxn00883; conditional)
  requires: Inositol-1-monophosphatase (EC 3.1.3.25)
NAD + L-Inositol <=> NADH + H+ + 2-Inosose (rxn00879; conditional)
  requires: Myo-inositol 2-dehydrogenase (EC 1.1.1.18) OR inositol 2-dehydrogenase (EC 1.1.1.18) OR Myo-inositol 2-dehydrogenase 1 (EC 1.1.1.18) OR Myo-inositol 2-dehydrogenase like (EC 1.1.1.18)
2-Inosose => H2O + DKDI (rxn02007; conditional)
  requires: Inosose dehydratase (EC 4.2.1.44)
ATP + 1-Phosphatidyl-1D-myo-inositol 5-phosphate => ADP + Phosphatidylinositol-4,5-bisphosphate (rxn06977; conditional)
H2O + Phosphatidylinositol-4,5-bisphosphate => Phosphate + H+ + Phosphatidylinositol 4-phosphate (rxn06682; conditional)
ATP + Phosphatidylinositol 4-phosphate => ADP + Phosphatidylinositol-4,5-bisphosphate (rxn06389; conditional)
ATP + Phosphatidylinositol-4,5-bisphosphate => ADP + Phosphatidylinositol-3,4,5-trisphosphate (rxn06721; conditional)
H2O + Phosphatidylinositol-3,4,5-trisphosphate => Phosphate + H+ + Phosphatidylinositol-4,5-bisphosphate (rxn06716; conditional)
5-Deoxy glucuronic acid <=> DKH (rxn12146; conditional)
  requires: 5-deoxy-glucuronate isomerase (EC 5.3.1.-) OR 5-deoxy-glucuronate isomerase (EC 5.3.1.30)
H2O + DKDI => H+ + 5-Deoxy glucuronic acid (rxn12147; conditional)
  requires: Epi-inositol hydrolase (EC 3.7.1.-)
H2O + Inositol 4-phosphate => Phosphate + L-Inositol (rxn00882; conditional)
  requires: Inositol-1-monophosphatase (EC 3.1.3.25)
S-Adenosyl-L-methionine + L-Inositol <=> S-Adenosyl-homocysteine + H+ + 1-O-Methyl-myo-inositol (rxn00884; conditional)
S-Adenosyl-L-methionine + L-Inositol <=> S-Adenosyl-homocysteine + H+ + 3-O-Methyl-myo-inositol (rxn00885; conditional)
H2O + Phytate => Phosphate + H+ + Inositol 1,2,3,5,6-pentakisphosphate (rxn02418; conditional)
H2O + Inositol 1,4-bisphosphate => Phosphate + 2 H+ + Inositol 4-phosphate (rxn02434; conditional)
H2O + Ins(1,4,5)P3 => Phosphate + H+ + Inositol 1,4-bisphosphate (rxn02435; conditional)
H2O + Inositol 1,3,4-trisphosphate => Phosphate + H+ + Inositol 3,4-bisphosphate (rxn02455; conditional)
H2O + Inositol 3,4-bisphosphate => Phosphate + 2 H+ + Inositol 3-phosphate (rxn03035; conditional)
ATP + Inositol 1,3,4-trisphosphate => ADP + Inositol 1,3,4,5-tetrakisphosphate (rxn02456; conditional)
H2O + Inositol 1,3,4,5-tetrakisphosphate => Phosphate + H+ + Inositol 1,3,4-trisphosphate (rxn02458; conditional)
ATP + Inositol 1,3,4-trisphosphate => ADP + Inositol 1,3,4,6-tetrakisphosphate (rxn02457; conditional)
ATP + Inositol 1,3,4,6-tetrakisphosphate => ADP + Inositol 1,3,4,5,6-pentakisphosphate (rxn02489; conditional)
ATP + Inositol 1,4,5,6-tetrakisphosphate => ADP + Inositol 1,3,4,5,6-pentakisphosphate (rxn04041; conditional)
ATP + Ins(1,4,5)P3 => ADP + Inositol 1,3,4,5-tetrakisphosphate (rxn02460; conditional)
H2O + Inositol 1,3,4,5-tetrakisphosphate => Phosphate + H+ + Ins(1,4,5)P3 (rxn02461; conditional)
ATP + Ins(1,4,5)P3 => ADP + Inositol 1,4,5,6-tetrakisphosphate (rxn04040; conditional)
ATP + 1-Phosphatidyl-myo-inositol => ADP + Phosphatidylinositol 4-phosphate (rxn06365; conditional)
ATP + Phosphatidylinositol 4-phosphate => ADP + 1-Phosphatidyl-1D-myo-inositol 3,4-bisphosphate (rxn06972; conditional)
H2O + 1-Phosphatidyl-1D-myo-inositol 3,4-bisphosphate => Phosphate + H+ + 1-Phosphatidyl-1D-myo-inositol 3-phosphate (rxn07230; conditional)
H2O + 1-Phosphatidyl-1D-myo-inositol 3-phosphate => Phosphate + H+ + 1-Phosphatidyl-myo-inositol (rxn06367; conditional)
ATP + 1-Phosphatidyl-myo-inositol => ADP + 1-Phosphatidyl-1D-myo-inositol 3-phosphate (rxn06366; conditional)
ATP + 1-Phosphatidyl-1D-myo-inositol 3-phosphate => ADP + 1-Phosphatidyl-1D-myo-inositol 3,5-bisphosphate (rxn06976; conditional)
2 ATP + 1-Phosphatidyl-1D-myo-inositol 3-phosphate => 2 ADP + Phosphatidylinositol-3,4,5-trisphosphate (rxn11999; gapfilling)